mannitol degradation I (MetaCyc pathway)

1 reaction in ModelSEED biochemistry, ordered through shared intermediates.

1. NAD + D-mannitol, 1-(dihydrogenphosphate) <=> NADH + H+ + beta-D-Fructose 6-phosphate
  D-mannitol-1-phosphate:NAD+ 5-oxidoreductase, rxn20181; EC 1.1.1.17; dG'0 0.1 +/- 1.7 kcal/mol (openTECR)

Classes: Fermentation to Lactate; Pyruvate Fermentation to Ehanol; Fermentation to Acetate; Fermentation of Pyruvate; Fermentation to Short-Chain Fatty Acids; Fermentation to Alcohols; Sugar Alcohol Degradation; ; Sugar Derivative Degradation; Carboxylate Degradation; Generation of Precursor Metabolite and Energy; Secondary Metabolite Degradation; Degradation/Utilization/Assimilation

Contained in: mannitol cycle; superpathway of hexitol degradation (bacteria); hexitol fermentation to lactate, formate, ethanol and acetate